Organism: Mus musculus
Source: CORUM
Purification: coimmunoprecipitation
Reference: PMID 10669731

Subunits (4):
- Nck1 (non-catalytic region of tyrosine kinase adaptor protein 1): Putative uncharacterized protein
- Dok1 (docking protein 1): Docking protein 1
- Rasa1 (RAS p21 protein activator 1): RAS p21 protein activator 1
- Map4k4 (mitogen-activated protein kinase kinase kinase kinase 4): Mitogen-activated protein kinase kinase kinase kinase 4

Complex: Dok1-Map4k4-Nck1-Rasa1 complex
The recruitment of the Ste20 kinase NIK to phosphotyrosine-containing proteins by Nck is an important proximal step in the signaling cascade downstream of EphRs.
Functions: protein phosphorylation; transmembrane receptor protein tyrosine kinase signaling pathway; ephrin receptor signaling pathway
